E4F1 (E4F transcription factor 1)
Signalling relations curated in SPIKE. Organism: Homo sapiens.

- Interacts with: SMAD9 (IP) [PMID 15231748, 16189514]; TP53 (IP) [PMID 16713569]; HNF1B [PMID 18418350]; HDAC1 (IP) [PMID 12730668]; EHMT2 (IP) [PMID 16189514]; RASSF1 (Y2H) [PMID 14729613]; ANP32A [PMID 17557114]; RB1 (IP) [PMID 16189514]